Candidate Homo sapiens genes, from OCR of the figure and alias matching: FAS, GLA, LOX

Caption: Plastids play a central role in the generation of wounding and herbivory induced signals. After wounding and herbivory, several different cellular events take place at the plasmamembrane [e.g., increased ROS production, changes in ion fluxes and plasmamembrane potential, recognition of insect elicitors (e.g., FACs)]. The perception of pathogen elicitors by specific membrane receptors also activates some of these cellular processes. These events lead to the activation of downstream components in the cytosol (arrow 1) that transduce the primary stress signals to activate enzymes located in the plastid (arrow 2). Changes in ion fluxes between the cytosol and the tonoplast may also influence the activity of plastidial enzymes (arrow 3). The plastid reacts to these stimuli by activating the synthesis of fatty acid-derived signals (e.g., oxylipins and structural fatty acids), SA, and isoprenoid volatiles that regulate direct and indirect defense responses (dashed arrows). FAC, fatty-acid amino-acid conjugate; FAS, fatty acid synthase; ACP, acyl carrier protein; ROS, reactive oxygen species; GLA, glycerolipase A; LOX, lipoxygenase; AOS, allene oxide synthase; AOC, allene oxide cyclase; HPL, hydroperoxide lyase; SKP, shikimate pathway; ICS, isochorismate synthase; BA, benzoic acid (* formation of BA requires one cycle of β-oxidation that most likely takes place in the peroxisome); G3P, glyceraldehyde-3-phosphate; DXS, 1-deoxy-D-xylulose-5-phosphate synthase; DXP, 1-deoxy-D-xylulose-5-phosphate; DXR, 1-deoxy-D-xylulose-5-phosphate reductoisomerase; MEP, methyl-D-erythritol 4-phosphate; MT, monoterpenes; DT, diterpenes.
Paper: Transduction of wound and herbivory signals in plastids. Gustavo Bonaventure, et al. Commun Integr Biol. 2010 Jul-Aug;3(4):313-317. PMC2928307, F1
Pathway figure: Plastids play a central role in the generation of wounding and herbivory induced signals
